Regulated entity: PSTPIP1
Type: protein
Organism: Homo sapiens
Identifier: O43586
Protein name: Proline-serine-threonine phosphatase-interacting protein 1

Curated causal relations that act on it:
ABL1 (Tyrosine-protein kinase ABL1) up-regulates the activity of PSTPIP1 by phosphorylation at Tyr345 (PERNEGVyTAIAVQE).
  Evidence (PMID 11163214; Chlorocebus aethiops, COS cell): PSTPIP1 was phosphorylated by c-Abl. Tyr-344 is a major c-Abl phosphorylation site.PSTPIP1 was able to bridge c-Abl to the PEST-type PTPs.

PTPN12 (Tyrosine-protein phosphatase non-receptor type 12) down-regulates the activity of PSTPIP1 by dephosphorylation at Tyr345 (PERNEGVyTAIAVQE).
  Evidence (PMID 11711533; Mus musculus): We also demonstrate that PTP-PEST dephosphorylates PSTPIP at tyrosine 344. Importantly, we identified tyrosine 344 as the main phosphorylation site of PSTPIP by performing tryptic phosphopeptide maps.  The biological functions of the complexes formed between PSTPIP and SH2 domain-containing tyrosine kinases may be to transmit the signals from activated EGF and PDGF receptor. Furthermore, we show that PSTPIP is phosphorylated downstream of the activated PDGF and EGF receptors. This phosphorylation of PSTPIP is most likely mediated by c-Abl

ABL1 (Tyrosine-protein kinase ABL1) acts, with unknown effect, on PSTPIP1 by phosphorylation at Tyr345 (PERNEGVyTAIAVQE).
  Evidence (PMID 11163214; Mus musculus, COS cell): These data suggest that Tyr-344 is a major c-Abl phosphorylation site, or that phosphorylation of Tyr-344 is required for subsequent phosphorylation at other tyrosine residues.
  Evidence (PMID 11163214; Homo sapiens): PSTPIP1 was phosphorylated by ABL1, and growth factor–induced PSTPIP1 phosphorylation was diminished in Abl null fibroblasts.